Reaction: L-threonyl-[myosin heavy-chain] + ATP = O-phospho-L-threonyl-[myosin heavy-chain] + ADP
Not balanced or not checked.

The same reaction in each source database:
- Rhea: L-threonyl-[myosin heavy-chain] + ATP = O-phospho-L-threonyl-[myosin heavy-chain] + ADP + H(+)

Names: [myosin heavy-chain] kinase
EC numbers: 2.7.11.7 ([myosin heavy-chain] kinase)
Source identifiers: Rhea 11424
MetaNetX MNXR165463
